PsrA regulon
Pseudomonas putida KT2440, RegPrecise 3

Biological process: Fatty acid degradation
Effector: Oleate
Regulator family: TetR
Regulator locus tag: PP2144
Regulog: PsrA - Pseudomonadaceae
Regulator type: Transcription factor
Regulation mode: repressor
Size: 13 genes in 10 operons
Method: comparative genomics reconstruction; positions are relative to the first gene's start codon

Regulated operons:
- fadH. Site: ATTCAAACGGCTGTTTAATG at -54 (score 5). Genes: fadH (PP2008): 2,4-dienoyl-CoA reductase [NADPH] (EC 1.3.1.34).
- PP4195. Site: TTTCAAACGACTGTTTGAGC at -83 (score 5.5). Genes: PP4195: Proteinase inhibitor.
- fadB-fadA. Site: AATCAAACGGGCGTATGAAT at -161 (score 5.7). Genes: fadB (PP2136): Enoyl-CoA hydratase (EC 4.2.1.17); fadA (PP2137): 3-ketoacyl-CoA thiolase (EC 2.3.1.16).
- acdH1. Site: TTTCAAACAACTGTTTGATC at -73 (score 5.8). Genes: acdH1 (PP0368): probable acyl-CoA dehydrogenase.
- psrA. Sites: GCTGAAACGTATGTTTCAAA at -54 (score 5); TTTCAAACACCTGTTTGTCT at -41 (score 5.7). Genes: psrA (PP2144): Predicted transcriptional regulator for fatty acid degradation PsrA, TetR family.
- etfD. Site: ATTCAAACAAACGTTTGTAT at -163 (score 5.9). Genes: etfD (PP4203): Electron transfer flavoprotein-ubiquinone oxidoreductase (EC 1.5.5.1).
- PP3923-scp. Sites: TTTCAAACAACCTTTTCAAA at -98 (score 5.3); TTTCAAACGCTTGTATGTTT at -85 (score 5.7). Genes: PP3923: Phosphoglycerate mutase family protein; scp (PP3924): Sterol-binding domain protein.
- algQ. Site: TATTAAACACTTGTATGAAC at -182 (score 5.2). Genes: algQ (PP0191): Regulator of RNA polymerase sigma(70) subunit, Rsd/AlgQ.
- etfB-etfA. Site: ATACAAACGTTTGTTTGAAT at -392 (score 5.6). Genes: etfB (PP4202): Electron transfer flavoprotein, beta subunit; etfA (PP4201): Electron transfer flavoprotein, alpha subunit.
- rpoS. Site: CTTCAAACGGTAGTTTGAAT at -431 (score 5.1). Genes: rpoS (PP1623): RNA polymerase sigma factor RpoS.
